Reaction: Extracellular lipopolysaccharide group O:16 with a short O antigen polysaccharide [side 1] = Extracellular lipopolysaccharide group O:16 with a short O antigen polysaccharide [side 2]
Mass and charge balanced. Transport between compartments.
Compounds:
- Extracellular lipopolysaccharide group O:16 with a short O antigen polysaccharide (MNXM1092085; biggM:LPS16_ST)

The same reaction in each source database:
- BiGG: Extracellular lipopolysaccharide group O:16 with a short O antigen polysaccharide [model boundary] = Extracellular lipopolysaccharide group O:16 with a short O antigen polysaccharide [extracellular]
- BiGG: Extracellular lipopolysaccharide group O:16 with a short O antigen polysaccharide [extracellular] = Extracellular lipopolysaccharide group O:16 with a short O antigen polysaccharide [periplasm]

Names: Lipopolysaccharide with a short O-antigenconsisting of 15 repeat unitsgroup O:16 export; Lipopolysaccharide with a short O-antigen consisting of 15 repeat units group O:16 lpt translocase via ATP binding cassette

Source identifiers: BiGG EX_LPS16_ST_e, BiGG LPS16TST
MetaNetX MNXR156471
